# Fostemsavir (USAN)
KEGG drug D10707

Properties:
* Formula: C25H26N7O8P
* Exact mass: 583.1580
* Mol weight: 583.49

Efficacy:
* Antiviral

Targets:
* HIV-1 gp120

Pathways of the targets:
* Viral genome structure (ko03230)
* Viral life cycle - HIV-1 (ko03250)
* Virion - Human immunodeficiency virus (ko03260)
* Viral protein interaction with cytokine and cytokine receptor (ko04061)
* Human immunodeficiency virus 1 infection (ko05170)

Metabolism:
* Enzyme: CYP3A
* Transporter: ABCB1, ABCG2

Interactions:
* Transporter inhibition: ABCG2, SLCO1B1, SLCO1B3

Class:
* Metabolizing enzyme substrate
* DG01633  CYP3A/CYP3A4 substrate
* Transporter substrate
* DG01665  ABCB1 substrate
* DG01913  ABCG2 substrate
* Transporter inhibitor
* DG02862  ABCG2 inhibitor
* DG02865  SLCO1B1 inhibitor
* DG02907  SLCO1B3 inhibitor

Classification:
* Anatomical Therapeutic Chemical (ATC) classification > J ANTIINFECTIVES FOR SYSTEMIC USE > J05 ANTIVIRALS FOR SYSTEMIC USE > J05A DIRECT ACTING ANTIVIRALS > J05AX Other antivirals > J05AX29 Fostemsavir
* Drug groups > Metabolizing enzyme substrate > DG01633  CYP3A/CYP3A4 substrate > DG01860  Temsavir
* Drug groups > Transporter substrate > DG01665  ABCB1 substrate > DG01860  Temsavir
* Drug groups > Transporter substrate > DG01913  ABCG2 substrate > DG01860  Temsavir
* Drug groups > Transporter inhibitor > DG02862  ABCG2 inhibitor > DG01860  Temsavir
* Drug groups > Transporter inhibitor > DG02865  SLCO1B1 inhibitor > DG01860  Temsavir
* Drug groups > Transporter inhibitor > DG02907  SLCO1B3 inhibitor > DG01860  Temsavir
* Antimicrobials > Antivirals > Entry, fusion or uncoating inhibitor > HIV gp41/gp120
* Drug metabolizing enzymes and transporters [br08309.html] > Drug metabolizing enzymes
* Drug metabolizing enzymes and transporters [br08309.html] > Drug transporters
* Prodrugs [br08324.html]

Comment:
* Active form of prodrug: Temsavir
* Treatment of HIV
* ATC code: J05AX29
* Chemical structure group: DG01860
* Product (DG01860): D10708<US>

Cross-references:
* CAS: 864953-29-7
* PubChem: 254741668
